Organism: Homo sapiens
Source: UniProt keyword, keyword

Members (139):
ANO6, CACNA1A, CACNA1B, CACNA1C, CACNA1D, CACNA1E, CACNA1F, CACNA1G, CACNA1H, CACNA1I, CACNA1S, CACNA2D1, CACNA2D2, CACNA2D3, CACNA2D4, CACNB1, CACNB2, CACNB3, CACNB4, CACNG1, CACNG2, CACNG3, CACNG4, CACNG6, CACNG7, CACNG8, CATSPER1, CATSPER2, CATSPER3, CATSPER4, CLCN1, CLCN2, CLIC1, CLIC2, CLIC3, CLIC4, CLIC5, CLIC6, CYBB, GPR89A, GPR89B, HCN1, HCN2, HCN3, HCN4, HVCN1, KCNA1, KCNA10, KCNA2, KCNA3
KCNA4, KCNA5, KCNA6, KCNA7, KCNAB3, KCNB1, KCNB2, KCNC1, KCNC2, KCNC3, KCNC4, KCND1, KCND2, KCND3, KCNE1, KCNE2, KCNE4, KCNF1, KCNG1, KCNG2, KCNG3, KCNG4, KCNH1, KCNH2, KCNH3, KCNH4, KCNH5, KCNH6, KCNH7, KCNH8, KCNIP1, KCNIP2, KCNIP3, KCNIP4, KCNJ1, KCNJ10, KCNJ11, KCNJ12, KCNJ13, KCNJ14, KCNJ15, KCNJ16, KCNJ18, KCNJ2, KCNJ3, KCNJ4, KCNJ5, KCNJ6, KCNJ8, KCNJ9
KCNK10, KCNK12, KCNK13, KCNK15, KCNK16, KCNK17, KCNK4, KCNK5, KCNK6, KCNK7, KCNMA1, KCNQ1, KCNQ2, KCNQ3, KCNQ4, KCNQ5, KCNS1, KCNS2, KCNS3, KCNU1, KCNV1, KCNV2, NALCN, PKD2, SCN10A, SCN11A, SCN1A, SCN2A, SCN3A, SCN3B, SCN4A, SCN5A, SCN8A, SCN9A, TMEM109, TMEM37, TPCN1, TPCN2, TRPM5

Category: Voltage-gated channel